A KEGG ortholog group

## Pathways
  Circadian rhythm (map04710)

## Functional classification
  KEGG Orthology (KO) > Brite Hierarchies > Protein families: genetic information processing > Transcription factors
  Transcription factors > Eukaryotic type > Basic leucine zipper (bZIP) > bZIP/PAR

The ortholog described above: albumin D box-binding protein
KEGG ortholog K09056
Symbol: DBP

## Genes in model organisms
  Homo sapiens (human): DBP
  Mus musculus (house mouse): Dbp
  Drosophila melanogaster (fruit fly): 2R:complement(<16234358..>16234936) CG7786
  Rattus norvegicus (rat): Dbp

## References
  Mueller CR et al. DBP, a liver-enriched transcriptional activator, is expressed late in ontogeny and its tissue specificity is determined posttranscriptionally. Cell 61:279-91 (1990) PMID:2331750
  Ripperger JA et al. CLOCK, an essential pacemaker component, controls expression of the circadian transcription factor DBP. Genes Dev 14:679-89 (2000)
